Curated chemical-gene interactions, Comparative Toxicogenomics Database
Organism: organism not stated

Interactions in context:
- the compound inhibits the reaction [BDNF protein binds to NTRK2 protein] (PMID 28966252)

Compound: dihydropanaxacol (MeSH C065781)
